# RpoH regulon

Organism: Desulfovibrio salexigens DSM 2638
Source: RegPrecise 3
Regulator type: Transcription factor
Size: 2 genes in 1 operons
Method: comparative genomics reconstruction; positions are relative to the first gene's start codon

Regulated operons:
Operon groES-groEL
  Site: CTTGAAA-(11)-GCACAT at -259 (score 6)
  groES (Desal_3023): Heat shock protein 60 family co-chaperone GroES
  groEL (Desal_3024): Heat shock protein 60 family chaperone GroEL

Biological process: Heat shock response
Effector: Heat shock
Regulator family: Sigma70
Regulator locus tag: Desal_3662
Regulog: RpoH - Desulfovibrionales
